Regulon: SdhR regulon
Species: Ralstonia eutropha H16
Database: RegPrecise 3
Biological process: Tricarboxylic acid cycle
Regulator family: GntR/Others
Regulator locus tag: H16_A2633
Regulog: SdhR - Ralstonia
Regulator type: Transcription factor
Size: 14 genes in 6 operons
Method: comparative genomics reconstruction; positions are relative to the first gene's start codon

Regulated operons:
- mdh-citE-prpC2. Site: TCTTATGTCTTATATAAGACATATGA at -379 (score 7.9). Genes: mdh (H16_A2634): Malate dehydrogenase (EC 1.1.1.37); citE (H16_A2635): Citrate lyase beta chain (EC 4.1.3.6); prpC2 (H16_A2636): 2-methylcitrate synthase (EC 2.3.3.5).
- sdhR-sdhC-sdhD-sdhA-sdhB-COG2938-gltA. Site: TCATATGTCTTATATAAGACATAAGA at -77 (score 7.9). Genes: sdhR (H16_A2633): Transcriptional regulator of TCA cycle, GntR family; sdhC (H16_A2632): Succinate dehydrogenase cytochrome b-556 subunit; sdhD (H16_A2631): Succinate dehydrogenase hydrophobic membrane anchor protein; sdhA (H16_A2630): Succinate dehydrogenase flavoprotein subunit (EC 1.3.99.1); sdhB (H16_A2629): Succinate dehydrogenase iron-sulfur protein (EC 1.3.99.1); COG2938 (H16_A2628): succinate dehydrogenase iron-sulfur subunit; gltA (H16_A2627): Citrate synthase (si) (EC 2.3.3.1).
- aceA2. Site: TCTTATGTCTTATATAAGACTTTGCC at -132 (score 6.1). Genes: aceA2 (H16_A2211): Isocitrate lyase (EC 4.1.3.1).
- aceA. Site: TCTACACTCTTATATAAGACTCATGA at -128 (score 5.2). Genes: aceA (H16_A2227): Isocitrate lyase (EC 4.1.3.1).
- icd. Site: TCTTGTGTCTTATATAAGACTGAAGG at -168 (score 6.3). Genes: icd (H16_A3056): Isocitrate dehydrogenase [NADP] (EC 1.1.1.42).
- acnB. Sites: TCTTCACTCTTATATAAGATATAAGA at -104 (score 6.6); TCTTATATAAGATATAAGACATTTGA at -97 (score 5.8). Genes: acnB (H16_B0568): Aconitate hydratase 2 (EC 4.2.1.3).
